D-tagatose 6-phosphate degradation in Escherichia coli O6:H1 (strain CFT073 / ATCC 700928 / UPEC)

Class: Carbohydrate metabolism

Sub-pathway: D-glyceraldehyde 3-phosphate and glycerone phosphate from D-tagatose 6-phosphate
Step 2 of 2: D-tagatose-1,6-bisphosphate aldolase subunit GatY, gene gatY (c2621), UniProt Q8FFY7, EC 4.1.2.40
  D-tagatofuranose 1,6-bisphosphate = D-glyceraldehyde 3-phosphate + dihydroxyacetone phosphate [RHEA:22948]
  Cofactors: Zn(2+)
  Function: Catalytic subunit of the tagatose-1,6-bisphosphate aldolase GatYZ, which catalyzes the reversible aldol condensation of dihydroxyacetone phosphate (DHAP or glycerone-phosphate) with glyceraldehyde 3-phosphate (G3P) to produce tagatose 1,6-bisphosphate (TBP). Requires GatZ subunit for full activity and stability. Is involved in the catabolism of galactitol.
  Evidence for the pathway: by sequence model
Step 2 of 2: D-tagatose-1,6-bisphosphate aldolase subunit GatZ, gene gatZ (c2620), UniProt Q8FFY8
  Function: Component of the tagatose-1,6-bisphosphate aldolase GatYZ that is required for full activity and stability of the Y subunit. Could have a chaperone-like function for the proper and stable folding of GatY. When expressed alone, GatZ does not show any aldolase activity. Is involved in the catabolism of galactitol.
  Evidence for the pathway: by sequence model
Step 2 of 2: D-tagatose-1,6-bisphosphate aldolase subunit KbaY, gene kbaY (c3894), UniProt P0AB75, EC 4.1.2.40
  D-tagatofuranose 1,6-bisphosphate = D-glyceraldehyde 3-phosphate + dihydroxyacetone phosphate [RHEA:22948]
  Cofactors: Zn(2+)
  Evidence for the pathway: by sequence model
Step 2 of 2: D-tagatose-1,6-bisphosphate aldolase subunit KbaZ, gene kbaZ (c3887), UniProt Q8FDB3
  Function: Component of the tagatose-1,6-bisphosphate aldolase KbaYZ that is required for full activity and stability of the Y subunit. Could have a chaperone-like function for the proper and stable folding of KbaY. When expressed alone, KbaZ does not show any aldolase activity.
  Evidence for the pathway: by sequence model
